Organism: Homo sapiens
Source: TCDB, family

Members (6):
1. GSDMA, GSDMB, GSDMC, GSDMD, GSDME, PJVK

Category: Pore-forming Gasdermin (Gasdermin)